Relations of Homo sapiens DHX35 in Comparative Toxicogenomics Database, through Pathway Commons
This database curates links between chemicals and genes. Its gene-to-gene pairs are inferred by rule, often only because both genes are linked to the same chemical, so the cited papers may not show a direct effect.

DHX35 is affected by (-)-epigallocatechin 3-gallate [PMID 22079256]; CGP 52608 [PMID 28238834]; Lactic Acid [PMID 30851411]; N(alpha)-methyl-L-tryptophan [PMID 31054353]; Resveratrol [PMID 23557933]; aflatoxin B1 [PMID 27153756, 30157460]; benzo[e]pyrene [PMID 30157460]; bisphenol A [PMID 31601247]; doxorubicin [PMID 29803840]; lead(0) [PMID 28903495]; menadione [PMID 20044591]; methapyrilene [PMID 30157460]; potassium chromate [PMID 22079256]; temozolomide [PMID 31758290]; valproic acid [PMID 23179753, 29154799]; zoledronic acid [PMID 20977926].
DHX35 is in a complex with RORA.